HSD17B8, hydroxysteroid (17-beta) dehydrogenase 8 (Homo sapiens)
============================================================

Lipid-related gene in the LIPID MAPS Proteome Database (LMP000461). Gene ID 7923. UniProt Q92506.

Synonyms: D6S2245E; FABG; FABGL; H2-KE6; HKE6; KE6; RING2; SDR30C1; dJ1033B10.9
Alternate names: estradiol 17-beta-dehydrogenase 8; ke-6; protein Ke6; 17-beta-HSD 8; estrogen 17-oxidoreductase; testosterone 17-beta-dehydrogenase 8; really interesting new gene 2 protein; 17-beta-hydroxysteroid dehydrogenase 8; 3-oxoacyl-[acyl-carrier-protein] reductase; short chain dehydrogenase/reductase family 30C, member 1
Map Location: 6p21.3
EC Number: 1.1.1.62
Summary: In mice, the Ke6 protein is a 17-beta-hydroxysteroid dehydrogenase that can regulate the concentration of biologically active estrogens and androgens. It is preferentially an oxidative enzyme and inactivates estradiol, testosterone, and dihydrotestosterone. However, the enzyme has some reductive activity and can synthesize estradiol from estrone. The protein encoded by this gene is similar to Ke6 and is a member of the short-chain dehydrogenase superfamily. An alternatively spliced transcript of this gene has been detected, but the full-length nature of this variant has not been determined. [provided by RefSeq, Jul 2008]
Catalytic Activity: 17-beta-estradiol + NAD(P)(+) = estrone + NAD(P)H.
Catalytic Activity: Testosterone + NAD(+) = androstenedione + NADH.
Function: NAD-dependent 17-beta-hydroxysteroid dehydrogenase with highest activity towards estradiol. Has very low activity towards testosterone. The heteroteramer with CBR4 has NADH-dependent 3- ketoacyl-acyl carrier protein reductase activity. May play a role in biosynthesis of fatty acids in mitochondria.
Induction: Up-regulated by estradiol.
Pathway: Lipid metabolism; fatty acid biosynthesis.
Pathway: Steroid biosynthesis; estrogen biosynthesis.
Similarity: Belongs to the short-chain dehydrogenases/reductases (SDR) family.
Subcellular Location: Mitochondrion matrix .
Subunit: Heterotetramer with CBR4; contains two molecules of HSD17B8 and CBR4.
Tissue Specificity: Highly expressed in placenta, liver and pancreas, lower in the skeletal muscle and kidney. Widely expressed.
KEGG pathways: Metabolic pathways; Steroid hormone biosynthesis
GO function: 3-hydroxyacyl-CoA dehydrogenase activity (IDA); estradiol 17-beta-dehydrogenase activity (IDA); testosterone dehydrogenase (NAD+) activity (IEA)
GO process: androgen metabolic process (IEA); estrogen biosynthetic process (IDA); fatty acid biosynthetic process (IEA)
GO component: mitochondrial envelope (IEA); mitochondrial matrix (IDA); plasma membrane (IEA)
Domains: Glucose/ribitol dehydrogenase; NAD(P)-binding domain; Short-chain dehydrogenase/reductase SDR; Short-chain dehydrogenase/reductase, conserved site